Nifedipine
Pan troglodytes, Comparative Toxicogenomics Database, MeSH D009543

Interactions in context:
- Nifedipine inhibits the reaction [CYP3A4 protein results in increased oxidation of 7-benzyloxy-4-trifluoromethylcoumarin] (PMID 19299527)
